TIMM13
Organism: Homo sapiens
Identifier: Q9Y5L4
Protein name: Mitochondrial import inner membrane translocase subunit Tim13

Regulation collected from pathway and interaction resources:
Binding partners, no direction known: TIMM8A [BioGRID, HINT, HPRD, IntAct, SPIKE; PMID 11875042, 11956200, 17353931, 33961781, 17145710]

Intercellular roles and location: intracellular